Relations of Homo sapiens GPR62 in Comparative Toxicogenomics Database, through Pathway Commons

GPR62 is affected by aristolochic acid A [PMID 33212167]; benzo[a]pyrene [PMID 27901495]; bisphenol A [PMID 25181051, 33670352]; paracetamol [PMID 26690555]; valproic acid [PMID 29154799].